Protein-lysine 6-oxidase (gene LOX, UniProt P28300, HMDBP00696, locus 5q23.2); also called Lysyl oxidase

Organism: Homo sapiens
EC: 1.4.3.13
Location: Secreted; extracellular space
General function: Involved in copper ion binding
Specific function: Responsible for the post-translational oxidative deamination of peptidyl lysine residues in precursors to fibrous collagen and elastin. In addition to cross-linking of extracellular matrix proteins, may have a direct role in tumor suppression.
Domains: Lysyl_oxidase (PF01186)

Reactions
Peptidyl-L-lysyl-peptide + Oxygen + Water = peptidyl-allysyl-peptide + Ammonia + Hydrogen peroxide (experimental data)

Associated metabolites
Copper; Ammonia; Oxygen; Water; Hydrogen peroxide; Elastin

Gene Ontology
Biological process: blood vessel development; response to drug; cellular protein modification process; lung development; collagen fibril organization; elastic fiber assembly; wound healing; response to steroid hormone stimulus
Cellular component: extracellular space; nucleus; collagen
Function: oxidoreductase activity; cation binding; metal ion binding; binding; catalytic activity; transition metal ion binding; oxidoreductase activity, acting on the ch-nh2 group of donors; oxidoreductase activity, acting on the ch-nh2 group of donors, oxygen as acceptor; copper ion binding; ion binding
Molecular function: protein-lysine 6-oxidase activity; copper ion binding
Process: metabolic process; oxidation reduction

References
PMID 14702039, PMID 15489334, PMID 1685472, PMID 1357535, PMID 7706256, PMID 10391127, PMID 7902322, PMID 1352776, PMID 9111998, PMID 8100215